Organism: Xanthomonas oryzae pv. oryzae (strain MAFF 311018)

Sub-pathway: sulfite from sulfate
Step 1 of 3: Sulfate adenylyltransferase subunit 2, gene cysD (XOO3198), UniProt Q2P0H4, EC 2.7.7.4
  sulfate + ATP + H(+) = adenosine 5'-phosphosulfate + diphosphate [RHEA:18133]
  Function: With CysN forms the ATP sulfurylase (ATPS) that catalyzes the adenylation of sulfate producing adenosine 5'-phosphosulfate (APS) and diphosphate, the first enzymatic step in sulfur assimilation pathway. APS synthesis involves the formation of a high-energy phosphoric-sulfuric acid anhydride bond driven by GTP hydrolysis by CysN coupled to ATP hydrolysis by CysD.
  Evidence for the pathway: by sequence model
Step 3 of 3: Phosphoadenosine 5'-phosphosulfate reductase, gene cysH (XOO3201), UniProt Q2P0H1, EC 1.8.4.8
  [thioredoxin]-disulfide + sulfite + adenosine 3',5'-bisphosphate + 2 H(+) = [thioredoxin]-dithiol + 3'-phosphoadenylyl sulfate [RHEA:11724]
  Location: Cytoplasm
  Evidence for the pathway: by sequence model

Sub-pathway: hydrogen sulfide from sulfite (NADPH route)
Step 1 of 1: Sulfite reductase [NADPH] hemoprotein beta-component, gene cysI (XOO3200), UniProt Q2P0H2, EC 1.8.1.2
  hydrogen sulfide + 3 NADP(+) + 3 H2O = sulfite + 3 NADPH + 4 H(+) [RHEA:13801]
  Cofactors: siroheme, [4Fe-4S] cluster
  Function: Component of the sulfite reductase complex that catalyzes the 6-electron reduction of sulfite to sulfide. This is one of several activities required for the biosynthesis of L-cysteine from sulfate.
  Evidence for the pathway: by sequence model

Pathway: hydrogen sulfide biosynthesis (sulfur metabolism) in Xanthomonas oryzae pv. oryzae (strain MAFF 311018).
